Pathway figure: Identifying genomic and developmental causes of adverse drug reactions in children
Paper: Identifying genomic and developmental causes of adverse drug reactions in children. Mara L Becker, et al. Pharmacogenomics. ;11(11):1591-1602. PMC3044438, Figure 3
Possible Homo sapiens genes, matched automatically to the figure's text: ABCG2, FOLH1, ABCC4, ADORA2A, ADO, FPGS, GGH, PPAT, GART, ATIC, DHFR, SLC25A32, MTHFD1L, MTHFD1, MTRR, BHMT, MTR, BHMT2, MTHFD2, SHMT2, SHMT1, AHCYL1, MTHFR, TYMS

Caption: Red dashed lines represent known inhibition of target enzymes with methotrexate.
